SLAMF1 (signaling lymphocytic activation molecule family member 1)
Homo sapiens, PhosphoSitePlus regulatory sites

Protein type: Membrane protein, integral; Receptor, misc.
UniProt: Q13291

Modified sites with a known effect (2):
- Y281 phosphorylation: EKKSLTIyAQVQKPG | function: molecular association, regulation | protein binding: SHP-2 (induced); APCS (induced) | PMID 11806999
- Y327 phosphorylation: ETNSITVyASVTLPE | function: molecular association, regulation | protein binding: SHP-2 (induced); SH2D1A (induced); APCS (induced) | PMID 11806999; 15315965
